Tetrahydrofolate interconversion in Burkholderia pseudomallei (strain K96243)

Class: One-carbon metabolism

Member: Bifunctional protein FolD, gene folD (BPSL2304), UniProt Q63SL6, EC 1.5.1.5, 3.5.4.9
  (6R)-5,10-methylene-5,6,7,8-tetrahydrofolate + NADP(+) = (6R)-5,10-methenyltetrahydrofolate + NADPH [RHEA:22812]
  (6R)-5,10-methenyltetrahydrofolate + H2O = (6R)-10-formyltetrahydrofolate + H(+) [RHEA:23700]
  Function: Catalyzes the oxidation of 5,10-methylenetetrahydrofolate to 5,10-methenyltetrahydrofolate and then the hydrolysis of 5,10-methenyltetrahydrofolate to 10-formyltetrahydrofolate.
  Evidence for the pathway: by sequence model
Member: Serine hydroxymethyltransferase 1, gene glyA1 (BPSL2758), UniProt Q63RB4, EC 2.1.2.1
  (6R)-5,10-methylene-5,6,7,8-tetrahydrofolate + glycine + H2O = (6S)-5,6,7,8-tetrahydrofolate + L-serine [RHEA:15481]
  Cofactors: pyridoxal 5'-phosphate
  Location: Cytoplasm
  Function: Catalyzes the reversible interconversion of serine and glycine with tetrahydrofolate (THF) serving as the one-carbon carrier. This reaction serves as the major source of one-carbon groups required for the biosynthesis of purines, thymidylate, methionine, and other important biomolecules. Also exhibits THF-independent aldolase activity toward beta-hydroxyamino acids, producing glycine and aldehydes, via a retro-aldol mechanism.
  Evidence for the pathway: by sequence model
Member: Serine hydroxymethyltransferase 2, gene glyA2 (BPSS0547), UniProt Q63MV1, EC 2.1.2.1
  (6R)-5,10-methylene-5,6,7,8-tetrahydrofolate + glycine + H2O = (6S)-5,6,7,8-tetrahydrofolate + L-serine [RHEA:15481]
  Cofactors: pyridoxal 5'-phosphate
  Location: Cytoplasm
  Evidence for the pathway: by sequence model
